Curated chemical-gene interactions, Comparative Toxicogenomics Database
Organism: Fundulus

The compound results in decreased activity of protein:
- CYP1A, CYP3A (PMID 15180387)

Compound: Ketoconazole (MeSH D007654)
